MNXR164079: L-cysteine S-thiosulfotransferase

Reaction: thiosulfate (MNXM1094289) + a [SoxY protein]-S-sulfanyl-L-cysteine (MNXM147414) + 2 an oxidized c-type cytochrome (MNXM230) = 2 H(+) (MNXM1) + 2 a reduced c-type cytochrome (MNXM731959) + an S-(2-sulfodisulfanyl)-L-cysteine residue (MNXM742383)
Mass and charge balanced.
Compounds:
- thiosulfate (MNXM1094289; chebi:33542), HO3S2, charge -1, SMILES [H]SS(=O)(=O)[O-]
- a [SoxY protein]-S-sulfanyl-L-cysteine (MNXM147414; metacycM:SoxY-S-Thiocysteine), C3H5NOS2*2, charge 0, SMILES [*]N[C@@H](CSS)C([*])=O
- an oxidized c-type cytochrome (MNXM230; metacycM:Cytochromes-C-Oxidized), C34H32FeN4O4S2*2, charge -1, SMILES [*]SC(C)C1=C(C)C2=CC3=C(C(C)S[*])C(C)=C4C=C5C(C)=C(CCC(=O)[O-])C6=[N+]5[Fe-]5(N7C(=CC1=[N+]25)C(C)=C(CCC(=O)[O-])C7=C6)N43
- H(+) (MNXM1; mnx:PROTON), H, charge 1, SMILES [H+]
- a reduced c-type cytochrome (MNXM731959; metacycM:Cytochromes-C-Reduced), C34H32FeN4O4S2*2, charge -2, SMILES [*]SC(C)C1=C(C)C2=CC3=C(C(C)S[*])C(C)=C4C=C5C(C)=C(CCC(=O)[O-])C6=[N+]5[Fe-2]5(N7C(=CC1=[N+]25)C(C)=C(CCC(=O)[O-])C7=C6)N43
- an S-(2-sulfodisulfanyl)-L-cysteine residue (MNXM742383; chebi:140664), C3H4NO4S4*2, charge -1, SMILES [*]N[C@@H](CSSSS(=O)(=O)[O-])C([*])=O
EC numbers: 2.8.5.2 (L-cysteine S-thiosulfotransferase)

The same reaction in each source database:
- MetaCyc RXN-18796: a [SoxY protein]-S-sulfanyl-L-cysteine + thiosulfate + 2 an oxidized c-type cytochrome => a [SoxY protein]-S-(2-sulfodisulfanyl)-L-cysteine + 2 a reduced c-type cytochrome + 2 H+
